Reaction: (5Z,8Z,11Z,14Z,17Z)-eicosapentaenoate [side 1] = (5Z,8Z,11Z,14Z,17Z)-eicosapentaenoate [side 2]
Mass and charge balanced. Transport between compartments.

The same reaction in each source database:
- BiGG: Timnodonic acid C20:5, n-3 [model boundary] = Timnodonic acid C20:5, n-3 [extracellular]
- BiGG: Timnodonic acid C20:5, n-3 [cytosol] = Timnodonic acid C20:5, n-3 [chloroplast]
- BiGG: Timnodonic acid C20:5, n-3 [endoplasmic reticulum] = Timnodonic acid C20:5, n-3 [cytosol]
- BiGG: Timnodonic acid C20:5, n-3 [model boundary] = Timnodonic acid C20:5, n-3 [cytosol]
- BiGG: Timnodonic acid C20:5, n-3 [cytosol] = Timnodonic acid C20:5, n-3 [extracellular]
- BiGG: Timnodonic acid C20:5, n-3 [cytosol] = Timnodonic acid C20:5, n-3 [lysosome]
- VMH: timnodonic acid C20:5, n-3 [cytosol] => timnodonic acid C20:5, n-3 [nucleus]
- VMH: timnodonic acid C20:5, n-3 [cytosol] => timnodonic acid C20:5, n-3 [endoplasmic reticulum]
- VMH: timnodonic acid C20:5, n-3 [cytosol] => timnodonic acid C20:5, n-3 [peroxisome]
- VMH: timnodonic acid C20:5, n-3 [extracellular] => timnodonic acid C20:5, n-3 [cytosol]
- VMH: timnodonic acid C20:5, n-3 [lysosome] => timnodonic acid C20:5, n-3 [cytosol]

Names: Timnodonic acid exchange; Fatty acid transport,C20:5(5Z,8Z,11Z,14Z,17Z) (Plastid to cytosol); HMR 2569; Sink tmndnc; Fatty acid transport via diffusion; Intracellular Transport of Timnodonic Acid

Source identifiers: BiGG EX_tmndnc_e, BiGG FAC2055Z8Z11Z14Z17Zt_c, BiGG HMR_2569, BiGG SK_tmndnc_c, BiGG TMNDNCt, BiGG TMNDNCtl, VMH HMR_2564, VMH HMR_2569, VMH HMR_2575, VMH TMNDNCt, VMH TMNDNCtl
MetaNetX MNXR104905
